A drug

Properties
  Formula: C21H30O3
  Exact mass: 330.2195
  Mol weight: 330.46

Efficacy
  Salts metabolic regulator, Mineralocorticoid receptor agonist

Targets
  NR3C2 (MR)

Pathways of the targets
  Aldosterone-regulated sodium reabsorption (hsa04960)

This drug is Desoxycortone (INN).
KEGG drug D07792
Also called: Desoxycorticosterone

Classification
  Anatomical Therapeutic Chemical (ATC) classification > H SYSTEMIC HORMONAL PREPARATIONS, EXCL. SEX HORMONES AND INSULINS > H02 CORTICOSTEROIDS FOR SYSTEMIC USE > H02A CORTICOSTEROIDS FOR SYSTEMIC USE, PLAIN > H02AA Mineralocorticoids > H02AA03 Desoxycortone
  Target-based classification of drugs > Nuclear receptors > Estrogen like receptors > 3-Ketosteroid receptor > NR3C2 (MR)

Comment
  Adrenal cortex hormone
  Same as: C03205
  ATC code: H02AA03
  Chemical structure group: DG00507

Cross-references
  CAS: 64-85-7
  PubChem: 96024489
  ChEBI: 16973
  PDB-CCD: 1CA[PDBj]
  LigandBox: D07792
  J-GLOBAL: J1.407I
